Reaction: H(+) [side 1] + L-alanyl-L-glutamate [side 1] + ADP [side 1] + phosphate [side 1] = ATP [side 1] + L-alanyl-L-glutamate [side 2] + H2O [side 1]
Mass and charge balanced. Transport between compartments.
Compounds:
- H(+) (MNXM1; mnx:PROTON), H, charge 1, SMILES [H+]
- L-alanyl-L-glutamate (MNXM4026; chebi:61396), C8H13N2O5, charge -1, SMILES C[C@H]([NH3+])C(=O)N[C@@H](CCC(=O)[O-])C(=O)[O-]
- ADP (MNXM40333; chebi:456216), C10H12N5O10P2, charge -3, SMILES NC1=NC=NC2=C1N=CN2[C@@H]1O[C@H](COP(=O)([O-])OP(=O)([O-])[O-])[C@@H](O)[C@H]1O
- phosphate (MNXM9; chebi:43474), HO4P, charge -2, SMILES [H]OP(=O)([O-])[O-]
- ATP (MNXM3; chebi:30616), C10H12N5O13P3, charge -4, SMILES NC1=NC=NC2=C1N=CN2[C@@H]1O[C@H](COP(=O)([O-])OP(=O)([O-])OP(=O)([O-])[O-])[C@@H](O)[C@H]1O
- H2O (WATER; mnx:WATER), H2O, charge 0, SMILES [H]O[H]

The same reaction in each source database:
- BiGG: L-alanine-L-glutamate [cytosol] + ADP C10H12N5O10P2 [cytosol] + H+ [cytosol] + Phosphate [cytosol] = ATP C10H12N5O13P3 [cytosol] + H2O H2O [cytosol] + L-alanine-L-glutamate [periplasm]
- ModelSEED: H2O [inside] + ATP [inside] + L-alanine-L-glutamate [outside] = ADP [inside] + Phosphate [inside] + H+ [inside] + L-alanine-L-glutamate [inside]

Names: L Alaninylglutamate LalaLglu transport via ABC system periplasm; oligopeptide-transporting ATPase; 3.6.3.23-RXN.ce.metaexp.CPD0-1445_CPD0-1445; ATP phosphohydrolase (oligopeptide-importing); Dipeptide transport via ABC system (ala-glu); oligopeptide permease; Dipeptide transport via ABC system (ala-glu) (periplasm); DIPEPAEabctpp
EC numbers: 3.6.3.23 (Transferred entry: 7.4.2.6)
Source identifiers: BiGG ALAGLUabcpp, ModelSEED rxn18656, ModelSEED rxn27653
MetaNetX MNXR174968
